Pathway figure: Auto-layout of ‘Caffeine (C) neighborhood’ based on Ingenuity curated finding (IPA, Ingenuity® Systems)
Paper: Winning a Won Game: Caffeine Panacea for Obesity Syndemic. M Myslobodsky, et al. Curr Neuropharmacol. 2010 Jun;8(2):149-160. PMC2923369, F2
Candidate Homo sapiens genes, from OCR of the figure and alias matching: CRH, LEP, NPY

Caption: Auto-layout of ‘Caffeine (C) neighborhood’ based on Ingenuity curated finding (IPA, Ingenuity® Systems). The nature of interaction although available in the database or incorporated in labels of edges/arcs, was stripped from graphs to reduce the clutter, save for an example of maximal motif NF-κB-TAC1-TNF isolated on the right (see text for explanations). In the latter case, and in the rest of the nodes, self-connections were removed. The type of interaction is only identified as either ‘direct’ or ‘indirect’ (dashed lines stand for indirect interactions; solid lines indicate direct interactions). The various shapes of nodes denote the functional class of the molecules that are easily understood from their abbreviations. In order to reduce the clutter, molecular interactions that appear unrelated to the effect were trimmed. Additional molecules of interest were simply inserted by entering their terms into IPA search engine one by one or using multiple terms searches and endorsing all desirable information on connections in the ‘New pathway’ (or any available stored pathway) window via commands, such as ‘connect,’ or ‘path analysis’ based on PubMed data. Path analysis is based on network property known as node ‘betweenness’; the number of shortest paths between any chosen nodes. The latter is the smallest number of steps between any arbitrarily chosen nodes in the network selected for analysis. When there were several shortest paths between the nodes, the first one was selected as better substantiated by literature. These commands permitted to manually edit networks and in this way to create custom molecular pathways supported by the current experimental literature evidence. Color-coding depicts multiple roles that molecules may play in several signaling pathways. Arbitrarily selected are: Apoptosis of endothelial cells (p=1.41E-12); ROS production (p=5.11E-11); Energy expenditure (p=4.16E-14); and Thermoregulation (p=2.34E-15. More than four functions would make the graph more confusing in the chosen format. The probability that each biological function assigned to the set of molecules is due to chance alone was determined using Fischer’s exact test.
